The pyruvate metabolism pathway
The transcriptome of the rumen ciliate Entodinium caudatum reveals some of its metabolic features. Lingling Wang, et al. BMC Genomics. 2019;20:1008. PMC6925433, F3

The pyruvate metabolism pathway. The pathway map was generated using KAAS https://www.genome.jp/tools/kaas/. The genes highlighted in green were identified in this study. The metabolic map was obtained from KEEG, which granted the permission to use this map in this article
